Pentose phosphate pathway in Thermodesulfovibrio yellowstonii (strain ATCC 51303 / DSM 11347 / YP87)

Class: Carbohydrate degradation

Sub-pathway: D-glyceraldehyde 3-phosphate and beta-D-fructose 6-phosphate from D-ribose 5-phosphate and D-xylulose 5-phosphate (non-oxidative stage)
Step 2 of 3: Transaldolase, gene tal (THEYE_A0167), UniProt B5YHV2, EC 2.2.1.2
  D-sedoheptulose 7-phosphate + D-glyceraldehyde 3-phosphate = D-erythrose 4-phosphate + beta-D-fructose 6-phosphate [RHEA:17053]
  Location: Cytoplasm
  Evidence for the pathway: by sequence model
